Valine drain in Arabidopsis thaliana
Subsystem of OptFlux repository model AraGEM, a genome-scale metabolic model of Arabidopsis thaliana. It holds 1 reaction.

1. Bc14
   L-Valyl-tRNA(Val)_c [cytosol] → L-Valine_biomass [biomass] + tRNA(Val)_c [cytosol]